Pathway figure: Arachidonic acid metabolism pathway
Paper: Revealing the Immune Response of Sitona callosus Gyllenhal to Entomopathogenic Fungi Beauveria bassiana Infection Through Integrative Analyses of Transcriptomics and Metabolomics. Nan Li, et al. Insects. 2024 Dec;15(12). PMC11677578, F11
Automatic matches of the figure's words to Homo sapiens gene names (unchecked): PC, PTGES3, HPGDS, DIO1, PTGES, CBR1, CBR3, MAX

Caption: Arachidonic acid metabolism pathway. The purple ovals represent metabolites, while the yellow rectangles represent genes annotated in this pathway. The expression profiles adjacent to the genes and metabolites are heat maps generated using log2 fold change (log2FC) values. The original KEGG pathway can be found in the Supplementary Materials
